# The Clostridium difficile TcdE Holin (TcdE Holin) Family (TC 1.E.19)

Transporter Classification Database family. Class 1: Channels/Pores; subclass 1.E: Holins. Superfamily: Holin Holin IV Superfamily. 36 transport systems.

1.E.19.1.1  Holin (161 aas)
Example: Holin of Mobiluncus mulieris [Actinobacteria]
Protein: E0QMM0 - Holin - Mobiluncus mulieris ATCC 35239 - 3 TMS

1.E.19.1.2  Uncharacterized protein
Example: Uncharacterized protein of Lachnospiraceae bacterium [Firmicutes]
Protein: F3AY70 - Putative uncharacterized protein - Lachnospiraceae bacterium 3_1_46FAA - 4 TMS

1.E.19.1.3  Putative holin of 152 aas and 3 TMSs
Example: Putative holin of Brevibacillus brevis [Firmicutes]
Protein: C0ZFD3 - Putative holin - Brevibacillus brevis (strain 47 / JCM 6285 / NBRC 100599) - 3 TMS

1.E.19.1.4  Uncharacterized protein
Example: Uncharacterized protein of Bacillus phage IEBH [Firmicute viruses]
Protein: B5LPS8 - Holin - Bacillus phage IEBH - 1 TMS

1.E.19.1.5  Uncharacterized protein (142 aas)
Example: Uncharacterized protein of Clostridium bolteae [Firmicutes]
Protein: A8RGE2 - Putative uncharacterized protein - Clostridium bolteae ATCC BAA-613 - 4 TMS

1.E.19.1.6  Holin
Example: Holin of Corynebacterium diphtheriae [Actinobacteria]
Protein: H2HGQ5 - Holin protein - Corynebacterium diphtheriae (strain HC02) - 3 TMS

1.E.19.1.7  Putative holin of 139 aas nd 3 TMSs
Example: Putative holin of Petrotoga mobilis [Thermatogae]
Protein: A9BFJ4 - Toxin secretion/phage lysis holin - Petrotoga mobilis (strain DSM 10674 / SJ95) - 3 TMS

1.E.19.1.8  Prophage lambda Sa04 protein
Example: Sa04 protein of Megasphaera elsdenii [Firmicutes]
Protein: C6362_RS07270 (G0VPG2) - Prophage LambdaSa04 protein - Megasphaera elsdenii DSM 20460 - 3 TMS

1.E.19.1.9  Holin (129 aas)
Example: Fusobacterium sp. ZP-0 [Fusobacteria]
Protein: F7L041 - Holin - Fusobacterium sp. 11_3_2 - 3 TMS

1.E.19.1.10  Phage-related holin of 142 aas and 4 TMSs
Example: Holin of Acholeplasma laidlawii [Tenericutes]
Protein: ACL_RS03135 (A9NFW5) - Phage-related holin - Acholeplasma laidlawii (strain PG-8A) - 4 TMS

1.E.19.1.11  Holin of 141 aas and 2 TMSs
Example: Holin of Dehalococcoides ethenogenes [Chloroflexi]
Protein: Q3Z7L3 - Holin - Dehalococcoides ethenogenes (strain 195) - 2 TMS

1.E.19.1.12  Holin of 137 aas and 2 TMSs (Jin et al. 2013).
Example: Holin of Geobacillus phage GBSV1 [Firmicutes]
Protein: Q0H258 - Phage-related lysis protein - Geobacillus phage GBSV1 - 2 TMS

1.E.19.1.13  Toxin secretion/holin system; holin of 124 aas
Example: Holin of Mycoplasma sp. [Tenericutes]
Substrates: toxin
Protein: R5MWK1 - Toxin secretion/phage lysis holin - Mycoplasma sp. CAG:956 - 3 TMS

1.E.19.1.14  Putative holin of 142 aas
Example: Putative holin of Herpetosiphon aurantiacus [Chloroflexi]
Protein: A9B2D1 - Toxin secretion/phage lysis holin - Herpetosiphon aurantiacus (strain ATCC 23779 / DSM 785) - 3 TMS

1.E.19.1.15  Putative holin of 141 aas and 3 TMSs
Example: Putative holin of Alistipes shahii [Bacteroidetes]
Protein: D4ILZ0 - Holin family - Alistipes shahii WAL 8301 - 3 TMS

1.E.19.1.16  Holin of 138 aas and 3 TMSs (Kong and Ryu 2015).
Example: Holin of Bacillus phage PBC1 [Firmicute phage]
Protein: I1TLF5 - Holin - Bacillus phage PBC1 - 3 TMS

1.E.19.1.17  Holin of 139 aas and 2 TMSs.
Example: Holin of Bacteroides fragilis
Protein: OCR43742.1 - holin - Bacteroides fragilis - 2 TMS

1.E.19.1.18  Holin of a tactivirus of 131 aas and 3 TMSs.
Example: Holin of Tectiviridae sp.
Substrates: inorganic cation, protein
Protein: DAI59057.1 - MAG TPA: holin - Tectiviridae sp. - 3 TMS

1.E.19.2.1  Holin of 170 aas and 3 TMSs
Example: Holin of Macrococcus caseolyticus [Firmicutes]
Protein: B9EBS4 - Holin - Macrococcus caseolyticus (strain JCSC5402) - 3 TMS

1.E.19.2.2  Staphylococcus aureus phage P68 holin, hol15 (Takác et al. 2005).
Example: Hol15 of Staphylococcal phage P68 [Firmicute viruses]
Protein: Q859J1 - Holin - Staphylococcus phage P68 - 2 TMS

1.E.19.2.3  phage-like holin, YqxH1 (135 aas)
Example: YqxH1 of Bacillus amyloliquefaciens [Firmicutes]
Protein: H2ABT5 - Putative holin - Bacillus amyloliquefaciens subsp. plantarum CAU B946 - 3 TMS

1.E.19.3.1  The C. difficile holin, TcdE. TcdE acts as a holin-like protein to facilitate the release of C. difficile toxins A and B to the extracellular environment, but, unlike most phage holins, it does not cause the non-specific release of cytosolic contents. TcdE is thus a bacterial holin that releases toxins into the environment by a phage-like system (Tan et al. 2001; Govind and Dupuy 2012). Different isoforms have differing activities in toxin release (Govind et al. 2015). An autolysin, Cwp19 (L7PGA3), may also play a role in toxin release (El Meouche and Peltier 2018). Adaptation of this phage-derived holin/endolysin system to toxin transport has been discussed (Mehner-Breitfeld et al. 2018). Thus, TcdE exists as three isoforms, differing with respect to their N-terminal extensions. The longest TcdE isoform has a moderate effect on cell growth, whereas the shortest isoform strongly induces lysis. The effect of the longest isoform was inhibitory for cell lysis, implying a regulatory function of the N-terminal 24 residues. Mehner-Breitfeld et al. 2018 analyzed the PaLoc sequence of 44 C. difficile isolates and found that four of these encode only the short TcdE isoform, and the most closely related holins from C. difficile phages only possess one of these initiation codons, indicating that the N-terminal extensions of TcdE evolved in C. difficile.
Example: TcdE of Clostridium difficile [Firmicutes]
Substrates: toxin
Protein: tcdE (P16153) - Holin-like protein TcdE - Clostridioides difficile (Peptoclostridium difficile) - 4 TMS - Mitochondrion inner membrane / Multi-pass membrane protein
PMIDs: 1603068, 2105276, 2109310
Pfam: PF05105

1.E.19.3.2  Holin of 141 aas and 3 TMSs, TcsE (Sirigi Reddy et al. 2013).
Example: TcsE of Clostridium sordellii [Firmicutes]
Protein: Q46343 - Holin-like protein - Clostridium sordellii - 3 TMS

1.E.19.4.1  Holin of Clostridium phage phi3626. The function has been demonstrated (Zimmer et al. 2002). The charge distribution of this 2 TMS protein suggestions that the β-turn between TMSs 1 and 2, with 7 lys and arg residues, is in the cytoplasm and the N- and C-termini are in the periplasm (Zimmer et al. 2002).
Example: Holin of Clostridium phage phi3626 [Firmicute viruses]
Protein: Q8SBN5 - Holin - Clostridium phage phi3626 - 2 TMS

1.E.19.4.2  Toxin secretion holin of 137 aas and 3 TMSs.
Example: Holin of Atopobium minutum [Actinobacteria]
Substrates: toxin
Protein: N2BVM5 - Toxin secretion/phage lysis holin - Atopobium minutum 10063974 - 3 TMS

1.E.19.4.3  Putative holin of 158 aas and 3 TMSs.
Example: Putative holin of Gardnerella vaginalis [Actinobacteria]
Protein: F5LUH1 - Putative uncharacterized protein - Gardnerella vaginalis 315-A - 3 TMS

1.E.19.4.4  Uncharacterized holin of 161 aas and 4 TMSs.
Example: Putative holin of Candidatus Bathyarchaeota archaeon
Substrates: molecule
Protein: RLI41943.1 - MAG: hypothetical protein DRO59_05545 - Candidatus Bathyarchaeota archaeon - 4 TMS

1.E.19.4.5  Phage holin family protein of 146 aas and 3 TM
Example: Holin of Methanoculleus sp.
Protein: WP_292561314.1 - phage holin family protein - Methanoculleus sp. - 3 TMS

1.E.19.5.1  Holin of 162 aas and 3 TMSs
Example: Putative holin of Desulfovibrio vulgaris [δ-proteobacteria]
Protein: Q72FL1 - Holin - Desulfovibrio vulgaris (strain Hildenborough / ATCC 29579 / NCIMB 8303) - 3 TMS

1.E.19.5.2  Holin of 199 aas and 3 TMSs.
Example: Holin of Maridesulfovibrio frigidus
Substrates: molecule
Protein: WP_051677195.1 - phage holin family protein - Maridesulfovibrio frigidus - 3 TMS

1.E.19.5.3  Phage holin family protein of 166 aas and 3 TMSs.
Example: Holin of Bilophila wadsworthia
Protein: WP_302465421.1 - phage holin family protein - Bilophila wadsworthia - 3 TMS

1.E.19.6.1  Putative holin of 178 aas and 4 TMSs
Example: Holin of Pedobacter saltans [Bacteroidetes]
Protein: F0SAE1 - Uncharacterized protein - Pedobacter saltans (strain ATCC 51119 / DSM 12145 / JCM 21818 / LMG 10337 / NBRC 100064 / NCIMB 13643) - 4 TMS

1.E.19.6.2  Putative holin of 181 aas and 3 TMSs
Example: Holin of Capnocytophaga sputigena [Bacteroidetes]
Protein: E2N5U7 - Toxin secretion/phage lysis holin - Capnocytophaga sputigena ATCC 33612 - 3 TMS

1.E.19.6.3  Putative holin of 170 aas and 3 TMSs
Example: Holin of Cyclobacterium marinum (Flectobacillus marinus) [Bacteroidetes]
Protein: G0IZ72 - Uncharacterized protein - Cyclobacterium marinum (strain ATCC 25205 / DSM 745) - 3 TMS

1.E.19.7.1  
Substrates: protein polypeptide chain
Protein: MHY5973380.1

1.E.19.7.2  
Substrates: protein polypeptide chain
Protein: WP_074235192.1